Organism: Homo sapiens

Regulation collected from pathway and interaction resources:
1. Signalling regulators without a cited paper, each activates [this complex]: CALR+PDIA3 [KEGG-MEDICUS]

Intercellular roles and location: ecm, extracellular, intracellular, ligand, receptor

Target: B2M+HLA-B
Identifier: complex of P01889_P61769